Higd2a (MGI:MGI:1914294)
Organism: Mus musculus
Type: Gene Ontology causal activity model

Annotated activities:
- Higd2a acts causally upstream of or within negative regulation of apoptotic process [sequence orthology: GO_REF:0000008]
- Higd2a has no recorded molecular function [no data found: GO_REF:0000015]
- Higd2a acts causally upstream of or within mitochondrial respirasome assembly [mutant phenotype: PMID 22405070]
Other statements:
- Higd2a (located in mitochondrion) [high throughput direct assay: PMID 18614015]